Hoxb5: innate immunity interactions
Curated in InnateDB. Organism: Mus musculus.

Hoxb5 interacts with Pbx3 (physical association). pull down, PMID 20211142